Complement and Viral Pathogenesis
Complement and Viral Pathogenesis. Kristina A. Stoermer, et al. Virology. ;411(2):362-373. PMC3073741, F1

Complement is activated by three major pathways. The classical pathway is primarily activated when C1q interacts with IgM and certain IgG isotypes bound to antigen. C1q-associated C1s cleaves C4 and C2 to form the classical pathway (CP) C3 convertase (C4bC2a). The lectin pathway (LP) is initiated by carbohydrate pattern recognition receptors such as mannose-binding lectin (MBL) and the ficolins (F) which are in a complex with enzymes known as MBL-associated serine proteases (MASPs). MASP-2 activates the complement system by cleaving both C4 and C2 to form the C4bC2a C3 convertase. The alternative pathway (AP) is activated by spontaneous hydrolysis of C3 (C3-H2O). This pathway also functions as an amplification loop for the cleavage of C3 initially triggered by other mechanisms. C3-H2O or C3b bound to target surfaces are bound by the protease factor B (fB). Factor D (fD) is a serine protease that cleaves C3-H2O or C3b-bound fB, resulting in the generation of Bb and formation of the alternative pathway C3 convertase (C3bBb). Both the classical and alternative convertases function to cleave C3 to C3a and C3b. Cleavage of C3 exposes a reactive thioester bond in C3b that allows for the covalent attachment of C3b to target surfaces. In addition, C3b can bind to either the classical or alternative C3 convertases resulting in a change of the substrate specificity of the convertases from C3 to C5. These C5 convertases cleave C5 to C5a and C5b. Release of C5b promotes assembly of the C5b-C9 membrane attack complex (MAC) which can directly lyse pathogens or pathogen-infected cells. C3b is further cleaved by factor I (fI), a function enhanced by factor H (fH), to generate degradation products such as iC3b and C3dg. C3b and its degradation products interact with cellular receptors to regulate effector functions such as phagocytosis and B cell activation. The anaphylatoxins C3a and C5a interact with specific receptors to promote chemotaxis and regulate effector functions of cells of both the innate and adaptive immune response.

Possible Homo sapiens genes, matched automatically to the figure's text: C3, CR1, CR2, C5, C4A, C9, C6, FH
